Engeletin in ischemic stroke
Multi-Pathway Mechanisms of Engeletin in Ischemic Stroke: A Comprehensive Study Based on Network Pharmacology, Machine Learning, and Immune Infiltration Analysis. Huiming Xue, et al. Int J Mol Sci. 2025 Dec;26(23). PMC12692429, F14

Mechanism of Engeletin in ischemic stroke. Engeletin protects neurons by activating Nrf2/HO-1 and PI3K/AKT/mTOR pathways and inhibiting NF-κB, thereby reducing inflammation, ROS, and apoptosis.Red arrows indicate an inhibitory effect. Green arrows indicate an activating or promoting effect

Candidate Homo sapiens genes, from OCR of the figure and alias matching: KEAP1, TLR4, MTOR
